SKIL (Homo sapiens): relations recorded in Comparative Toxicogenomics Database
Pathway Commons computed the links between genes from records about chemicals. Many just mean that two genes share a chemical or a treatment in the cited papers.

SKIL has its expression controlled by NOG [PMID 27188386]; TGFB1 [PMID 30165855].
SKIL is affected by (-)-demecolcine [PMID 23649840]; 1-chloro-2,4-dinitrobenzene; 17beta-estradiol [PMID 23019147, 24308608, 25210133, 26407941, 30165855, 32145629]; 4-nonylphenol [PMID 24308608]; 4-octylphenol [PMID 24308608]; 5-aza-2'-deoxycytidine [PMID 23300844]; Arsenic [PMID 16835338]; CGP 52608 [PMID 28238834]; Copper [PMID 20971185, 24690739]; FR900359 [PMID 37730182]; Nonylphenol [PMID 26407941]; Resveratrol [PMID 23557933]; Silver [PMID 26014281]; Vincristine [PMID 23649840]; Zinc deficiency [PMID 18593933]; acetaldehyde [PMID 23416264]; aflatoxin B1 [PMID 19770486, 27153756, 30157460]; all-trans-retinoic acid [PMID 21934132, 23724009, 33167477]; aristolochic acid A [PMID 33212167]; benzo[a]pyrene [PMID 20064835, 22228805]; benzo[a]pyrene diol epoxide I [PMID 20382639]; bisphenol A [PMID 24308608, 26407941]; caffeine [PMID 35688186]; cisplatin [PMID 23300844, 27392435, 27594783]; cobalt dichloride [PMID 19320972].
SKIL is affected by copper(II) sulfate [PMID 19549813]; coumestrol [PMID 19167446]; crocidolite asbestos [PMID 18687144]; cyclosporin A [PMID 25562108, 27989131]; diazinon [PMID 22964155]; disulfiram [PMID 24690739]; dorsomorphin [PMID 27188386]; ethyl methanesulfonate [PMID 23649840]; fulvestrant [PMID 26407941]; genistein [PMID 26407941]; leflunomide [PMID 28988120]; paracetamol [PMID 19420014, 29067470]; perfluorooctane-1-sulfonic acid [PMID 27153767]; perfluorooctanoic acid [PMID 36326898]; resorcinol [PMID 22623647]; silicon dioxide [PMID 25351596]; sodium arsenite [PMID 28595984, 34032870]; sulforaphane [PMID 26833863]; trichostatin A [PMID 26272509, 27188386]; valproic acid [PMID 25979313, 28001369].
SKIL is in a complex with RORA.